MNXR140870: RXN-8938.c

Reaction: hydroxyatrazine + H(+) + H2O = N-ethylammelide + isopropylamine
Mass and charge balanced.
Compounds:
- hydroxyatrazine (MNXM1102007; chebi:18316), C8H15N5O, charge 0, SMILES CCNC1=NC(O)=NC(NC(C)C)=N1
- H(+) (MNXM1; mnx:PROTON), H, charge 1, SMILES [H+]
- H2O (WATER; mnx:WATER), H2O, charge 0, SMILES [H]O[H]
- N-ethylammelide (MNXM1103722; chebi:27900), C5H8N4O2, charge 0, SMILES CCNC1=NC(O)=NC(O)=N1
- isopropylamine (MNXM2831; chebi:57492), C3H10N, charge 1, SMILES CC(C)[NH3+]

The same reaction in each source database:
- MetaCyc RXN-8938: H+ + hydroxyatrazine + H2O => N-ethylammelide + isopropylamine
- ModelSEED rxn25244 (RXN-8938.c): H2O + H+ + Hydroxyatrazine = 2,4-Dihydroxy-6-(N'-ethyl)amino-1,3,5-triazine + 2-Propanamine
